Text mining of the figure suggests these Homo sapiens genes: CTNNB1, RHO, FYN, SRC, CDH1
Text mining of the figure suggests these Mus musculus genes: soc, Ctnnb1, Rho, Fyn, Src, Plcg1, Cdh1

Caption: Calcium stimulates intracellular signaling (inside–out signaling) through its binding to CaR. In one pathway, CaR activates the G protein Gαq, leading to PLC activation and generation of IP3 with the release of calcium from intracellular stores. This is the predominant mechanism for the initial spike in Ca2+i concentration following the calcium switch. CaR also activates Rho that, in turn, activates the src kinases Src and Fyn to tyrosine phosphorylate the catenins, enabling their binding to the E-cadherin–catenin complex. As noted in the legend of , this results in PLC-γ1 activation, leading to a sustained increase in Ca2+ i concentration both by release of calcium from intracellular stores and by stimulating the influx of calcium through store-operated channels. The latter role may be played by PLC-γ1 as part of the complex in Golgi with the Golgi calcium pump SPCA1, CaR and the IP3 receptor.Ca2+i: Intracellular calcium; CaR: Calcium receptor; IP3: Inositol trisphosphate; IP3R: Inositol trisphosphate receptor; PLC: Phospholipase C; SOC: Store-operated channel.
Paper: Calcium regulation of keratinocyte differentiation. Daniel D Bikle, et al. Expert Rev Endocrinol Metab. ;7(4):461-472. PMC3491811, F3
Pathway figure: Calcium regulation of keratinocyte differentiation
